MNXR103513: RE1473

Reaction: L-alanine (MNXM1105732) + glutathione (MNXM490899) = Gama-L-glutamyl-L-alanine (MNXM167779) + L-cysteinylglycine (MNXM683)
Mass and charge balanced.
Compounds:
- L-alanine (MNXM1105732; chebi:57972), C3H7NO2, charge 0, SMILES C[C@H]([NH3+])C(=O)[O-]
- glutathione (MNXM490899; chebi:57925), C10H16N3O6S, charge -1, SMILES [NH3+][C@@H](CCC(=O)N[C@@H](CS)C(=O)NCC(=O)[O-])C(=O)[O-]
- Gama-L-glutamyl-L-alanine (MNXM167779; biggM:CE0469), C8H13N2O5, charge -1, SMILES C[C@H](NC(=O)CC[C@@H]([NH3+])C(=O)[O-])C(=O)[O-]
- L-cysteinylglycine (MNXM683; chebi:61694), C5H10N2O3S, charge 0, SMILES [NH3+][C@@H](CS)C(=O)NCC(=O)[O-]

The same reaction in each source database:
- BiGG RE1473C (RE1473): Cys Gly C5H10N2O3S + Gama-L-glutamyl-L-alanine = L-Alanine + Reduced glutathione
- VMH RE1473C: L-alanine + Reduced glutathione => L-cysteinylglycine + gama-L-glutamyl-L-alanine
